Automatic matches of the figure's words to Homo sapiens gene names (unchecked): BAMBI, TLR4, SMAD4, SMAD1
Automatic matches of the figure's words to Mus musculus gene names (unchecked): Bambi, Tlr4, Smad4, Smad1

Caption: Proposed pathway of ECM regulation by BAMBI, TLR4, and TGFβ2 signaling pathways in the glaucomatous TM. Increased TGFβ2 leads to an increase in DAMP and ECM production such as fibronectin-EDA (FN-EDA), which can further activate TLR4. TLR4 activation by FN-EDA downregulates the expression of BAMBI. Downregulation of BAMBI produces uninhibited TGFβ2 and BMP signaling. Uninhibited TGFβ2 and BMP alters ECM synthesis. The feed-forward loop produced by TGFβ2 -TLR4 signaling leads to progressive fibrosis in the TM.
Paper: BMP and Activin Membrane Bound Inhibitor Regulates the Extracellular Matrix in the Trabecular Meshwork. Humberto Hernandez, et al. Invest Ophthalmol Vis Sci. 2018 Apr;59(5):2154-2166. PMC5915111, F10
Pathway figure: Signaling pathways in the glaucomatous trabecular meshwork
